MNXR155788: Dihydroceramide desaturase(plasmodiumfalciparum)

Reaction: N-(octadecanoyl)-sphing-4-enine + NADPH = N-(octadecanoyl)-sphinganine + NADP(+)
Not balanced or not checked.

The same reaction in each source database:
- BiGG DHCRD1pf_18_0_18_0 (Dihydroceramide desaturase(plasmodiumfalciparum)): H+ + Nicotinamide adenine dinucleotide phosphate - reduced + N-(octadecanoyl)-sphing-4-enine = Nicotinamide adenine dinucleotide phosphate + N-(octadecanoyl)-sphinganine
